Relations of Homo sapiens RNPS1 in PhosphoSitePlus, through Pathway Commons

RNPS1 has its phosphorylation controlled by CSNK2A1 [PMID 15684395].